Complex: ARNTL-NPAS2 complex
Species: Homo sapiens
Database: CORUM
Synonyms: MOP3-MOP4 complex
Functions: mRNA transcription
Cell line: brain
Purification: two hybrid; electrophoretic mobility shift assay
Reference: PMID 9576906

Subunits (2):
- BMAL1 (basic helix-loop-helix ARNT like 1): Basic helix-loop-helix ARNT-like protein 1
- NPAS2 (neuronal PAS domain protein 2): Neuronal PAS domain-containing protein 2
